Organism: Bordetella petrii (strain ATCC BAA-461 / DSM 12804 / CCUG 43448 / CIP 107267 / Se-1111R)

Sub-pathway: chorismate from D-erythrose 4-phosphate and phosphoenolpyruvate
Step 3 of 7: 3-dehydroquinate dehydratase, gene aroQ (Bpet0573), UniProt A9I1W8, EC 4.2.1.10
  3-dehydroquinate = 3-dehydroshikimate + H2O [RHEA:21096]
  Evidence for the pathway: by sequence model
Step 4 of 7: Shikimate dehydrogenase (NADP(+)), gene aroE (Bpet0567), UniProt A9I1U7, EC 1.1.1.25
  shikimate + NADP(+) = 3-dehydroshikimate + NADPH + H(+) [RHEA:17737]
  Evidence for the pathway: by sequence model
Step 6 of 7: 3-phosphoshikimate 1-carboxyvinyltransferase, gene aroA (Bpet1888), UniProt A9IJI7, EC 2.5.1.19
  3-phosphoshikimate + phosphoenolpyruvate => 5-O-(1-carboxyvinyl)-3-phosphoshikimate + phosphate [RHEA:21256]
  Location: Cytoplasm
  Evidence for the pathway: by sequence model
Step 7 of 7: Chorismate synthase, gene aroC (Bpet3039), UniProt A9IT47, EC 4.2.3.5
  5-O-(1-carboxyvinyl)-3-phosphoshikimate = chorismate + phosphate [RHEA:21020]
  Cofactors: FMNH2
  Function: Catalyzes the anti-1,4-elimination of the C-3 phosphate and the C-6 proR hydrogen from 5-enolpyruvylshikimate-3-phosphate (EPSP) to yield chorismate, which is the branch point compound that serves as the starting substrate for the three terminal pathways of aromatic amino acid biosynthesis. This reaction introduces a second double bond into the aromatic ring system.
  Evidence for the pathway: by sequence model

Pathway: chorismate biosynthesis (metabolic intermediate biosynthesis) in Bordetella petrii (strain ATCC BAA-461 / DSM 12804 / CCUG 43448 / CIP 107267 / Se-1111R).
